Pathway figure: Telomerase reverse transcriptase acts in a feedback loop with NFKB pathway to regulate macrophage polarization in alcoholic liver disease
Paper: Telomerase reverse transcriptase acts in a feedback loop with NF-κB pathway to regulate macrophage polarization in alcoholic liver disease. Xiao-qin Wu, et al. Sci Rep. 2016;6:18685. PMC4698632, F8
Possible Homo sapiens genes, matched automatically to the figure's text: IRAK1, IRAK4, TRAF6, MYD88, IK, TERT, NOS2, TNF, IL1B, CD4, TLR4

Caption: On one hand, Up-regulation of TERT upon the EtOH treatment can induce the expression of M1 macrophage markers including TNF-α, IL-1β, IL-6, NOS2, and CCL2 by interacting with p65, which suggests TERT promotes macrophage polarize towards M1 phenotype via NF-κB signaling. On the other hand, as a stimulus of NF-κB signaling, LPS, can bind LPS-binding protein and then deliver the LPS ligand to CD14 receptor. The LPS-CD14 complex interplays with TLR4 in conjunction with the small extracellular protein MD2 to activate intracellular signaling via NF-κB pathway. Upon activation of TLR4, signaling intermediates IRAK1/4 are recruited to the TLR4 complex via interplay with MyD88 leading to IKK kinase activation.TLR4-induced MyD88- independent (TRIF) signalling results in activation of IKKε and NF-κB as well. Afterwards, NF-κB forms p65/p50 heterodimers in macrophages and binds to the promoter region of TERT and various pro-inflammatory genes to result in gene transcription. In short, this crosstalk mechanism may provide a possible explanation for the ethanol-mediated hepatic proinflammatory response and M1 macrophage polarization in vitro.
